CD4 T cell signaling (SBML model, repository sybila/biodivine-boolean-models) (part 3 of 3)

Publication: PMID 25538703

Caveolin-1 (CAV1) is a vital scaffold protein heterogeneously expressed in both healthy and malignant tissue. We focus on the role of CAV1 when overexpressed in T-cell leukemia. Previously, we have shown that CAV1 is involved in cell-to-cell communication, cellular proliferation, and immune synapse formation; however, the molecular mechanisms have not been elucidated. We hypothesize that the role of CAV1 in immune synapse formation contributes to immune regulation during leukemic progression, thereby warranting studies of the role of CAV1 in CD4(+) T-cells in relation to antigen-presenting cells. To address this need, we developed a computational model of a CD4(+) immune effector T-cell to mimic cellular dynamics and molecular signaling under healthy and immunocompromised conditions (i.e., leukemic conditions). Using the Cell Collective computational modeling software, the CD4(+) T-cell model was constructed and simulated under CAV1 (+/+), CAV1 (+/-), and CAV1 (-/-) conditions to produce a hypothetical immune response. This model allowed us to predict and examine the heterogeneous effects and mechanisms of CAV1 in silico. Experimental results indicate a signature of molecules involved in cellular proliferation, cell survival, and cytoskeletal rearrangement that were highly affected by CAV1 knock out. With this comprehensive model of a CD4(+) T-cell, we then validated in vivo protein expression levels. Based on this study, we modeled a CD4(+) T-cell, manipulated gene expression in immunocompromised versus competent settings, validated these manipulations in an in vivo murine model, and corroborated acute T-cell leukemia gene expression profiles in human beings. Moreover, we can model an immunocompetent versus an immunocompromised microenvironment to better understand how signaling is regulated in patients with leukemia.

- Tyk2: level 1 if S_38 = 1 and S_137 = 1; otherwise 0
   inputs: IL12RB1 (activates), IL12RB2 (activates)
   IL12RB1 activates Tyk2 if IL2RB2 is also active.
- PAK: level 1 if S_178 = 1 or S_107 = 1 or S_152 = 1; otherwise 0
   inputs: rac1 (activates), Nck (activates), Cdc42 (activates)
   PAK can be independently activated by rac1 and cdc42 via induced autophosphorylation or by recruitment by Nck.
- Ras: level 1 if S_154 = 1 or S_1 = 1; otherwise 0
   inputs: Sos (activates), RASgrp (activates)
   Ras is activated independently by both RASgrp and SOS.
- RhoGEF: level 1 if S_31 = 1 or S_95 = 1; otherwise 0
   inputs: Galpha12_13R (activates), FAK_576_577 (activates)
   RhoGEF is activated by ligand binding to the GPCR 12/13. RhoGEF is activated via binding of FAK.
- IL2RA: level 1 if S_164 = 1 and S_144 = 1 or S_158 = 1 and S_144 = 1 or S_44 = 1 and S_144 = 1 or S_17 = 1 and S_144 = 1; otherwise 0
   inputs: STAT5 (activates), FOXP3 (activates), NFAT (activates), NFKB (activates), SMAD3 (activates)
   NFAT is required at all times and needs only one of the following to activate IL2RA, FOXP3, NFKB, SMAD3,STAT5. [1-3]
- Grb2: level 1 if S_78 = 1 or S_71 = 1; otherwise 0
   inputs: LAT (activates), Shc1 (activates)
- NIK: level 1 if S_39 = 1; otherwise 0
   inputs: TRAF6 (activates)
   TRAF6 associates with NIK to activated the Nf-Kb cascade.
- MLC: level 1 if S_104 = 1; otherwise 0
   inputs: ROCK (activates), PAK (inhibits)
   PAK negatively regulates phosphorylation of MLC, while ROCK activates MLC via phosphorylation.
- RIAM: level 1 if S_76 = 1; otherwise 0
   inputs: Rap1 (activates)
   RIAM is activated by binding to activated Rap1.
- SYK: level 1 if S_69 = 1; otherwise 0
   inputs: IL2R (activates)
   SYK is activated by associating with the IL2 receptor chain.
- IL4RA: level 1 if not (S_94 = 1) or not (S_94 = 1); otherwise 0
   inputs: STAT5_HIGH (inhibits)
   A higher level of activity from STAT5 is needed to sufficiently inactivate IL4RA. [1,2]
- CAV1_scaffold: level 1 if S_81 = 1 or S_173 = 1 or S_7 = 1; otherwise 0
   inputs: Bintegrin (activates), CAV1_ACTIVATOR (activates), Src (activates)
   CAV1 is independently activated by integrins. Src independently activates CAV1 via phosphorylation.
- IL2R: level 1 if S_176 = 1 and S_4 = 1 and S_30 = 1 and not (S_61 = 1) or S_148 = 1 and S_4 = 1 and S_30 = 1 and not (S_61 = 1); otherwise 0
   inputs: CGC (activates), IL2 (activates), IL2RB (activates), IL2RA (inhibits), IL2_e (activates)
   The IL2R requires CGC and IL2RB sub chains for normal affinity responses. [1] The addition of IL2RA activation creates a high affinity response of the receptor. [1]
- Shc1: level 1 if S_105 = 1 or S_30 = 1 and S_69 = 1; otherwise 0
   inputs: IL2RB (activates), FYN (activates), IL2R (activates)
   Shc1 is phosphorylated and activated by FYN.
- GFI1: level 1 if S_114 = 1 or S_138 = 1; otherwise 0
   inputs: TCR (activates), STAT6 (activates)
   STAT6 and TCR can activate GFI1. [1-4]
- IL23R: level 1 if S_168 = 1 and S_38 = 1 and S_146 = 1 and S_42 = 1 and S_80 = 1 or S_93 = 1 and S_38 = 1 and S_146 = 1 and S_42 = 1 and S_80 = 1; otherwise 0
   inputs: IL12RB1 (activates), IL23 (activates), STAT3 (activates), RORGT (activates), IL23_e (activates), GP130 (activates)
   GP130 and IL12RB1 come together to help bind IL23. [1-3] RORGT and STAT3 are thought to be needed for the sub units. [1,2]
- G_Actin: level 1 if S_103 = 1; otherwise 0
   inputs: Profilin (activates)
   Profilin catalyzes to formation of ATP bound g-actin, which is the active form of g-actin.
- IL4: level 1 if S_10 = 1 and S_144 = 1 and S_12 = 1 and not (S_116 = 1 or S_48 = 1 and S_134 = 1 or S_158 = 1) or S_45 = 1; otherwise 0
   inputs: IRF4 (activates), FOXP3 (inhibits), NFAT (activates), TBET (inhibits), RUNX3 (inhibits), proliferation (activates), IRF1 (inhibits), GATA3 (activates)
   GATA3 is the TH2 transcription factor responsible for the cell's production of Interleukin 4. GATA3 cooperates with NFAT and proliferation to promote Interleukin 4 production. IRF4 promotes Interleukin 4 production by binding of it's promoter. FOXP3 works to inhibit Interleukin 4 through the silencing of NFAT. IRF1 inhibits interleukin 4 by binding three promoter sites and blocking the transcription of interleukin 4. TBET alone cannot inhibit Interleukin 4. TBET requires co expression of RUNX3 for maximum interferon gamma production and maximum interleukin 4 silencing. [1-8]
- Rap1: level 1 if S_90 = 1 or S_167 = 1 and S_20 = 1 or S_113 = 1; otherwise 0
   inputs: EPAC (activates), Crk (activates), C3G (activates), PKA (activates)
   PKA independently activates Rap1. EPAC, a guanine-nucleotide exchange factor, independently activates Rap1. GEFs activate Rap1 when Crk is active.
- Galpha_iR: level 1 if S_121 = 1; otherwise 0
   inputs: Galpha_iL (activates)
- LAT: level 1 if S_149 = 1; otherwise 0
   inputs: ZAP-70 (activates)
   ZAP-70 phosphorylates LAT, which recruits Gads, phospholipase C?1 (PLC?1) and Grb2.
- MEK1_2: level 1 if S_142 = 1 or S_58 = 1 or S_34 = 1; otherwise 0
   inputs: BRAF (activates), PAK (activates), RAF1 (activates)
   BRAF, RAF1,AND PAK independently activate MEK1/2 via phosphorylation.
- SOCS3: level 1 if S_146 = 1; otherwise 0
   inputs: STAT3 (activates)
   STAT3 activates SOCS3 negative feedback loop.
- ITK: level 1 if S_28 = 1; otherwise 0
   inputs: SLP-76 (activates)
   SLP-76 recruits Itk
- STAT4: level 1 if S_55 = 1 and S_57 = 1 and not (S_10 = 1) or S_172 = 1 and not (S_10 = 1); otherwise 0
   inputs: JAK2 (activates), Tyk2 (activates), P38 (activates), GATA3 (inhibits)
   JAK2, P38, and TYK2 phosphorylate STAT4 leading to activation. [2-5,7-10]. GATA3 inhibits STAT4 as an intermediate to block Interferon gamma signaling. [1,2,6]
- LIMK: level 1 if S_104 = 1 or S_58 = 1; otherwise 0
   inputs: ROCK (activates), PAK (activates)
   PAK and ROCK activate LIMK via phosphorylation.
- BCL10_Malt1: level 1 if S_141 = 1; otherwise 0
   inputs: CARMA1 (activates)
   BCL10 and Malt1 form a heterodimer that is recuited by Carma1 to form a complex called CBM. [1-3] The CBM serves as an essential bridge for IKK to IKBa. [1-3]
- EPAC: level 1 if S_98 = 1; otherwise 0
   inputs: cAMP (activates)
   cAMP positively regulates EPAC.
- Arp2_3: level 1 if S_153 = 1 or S_174 = 1; otherwise 0
   inputs: WAVE-2 (activates), N_WASP (activates)
   The VCA regions of WASP and WAVE-2 independently activate Arp2/3.[1-5]
- IL22: level 1 if S_100 = 1 or S_44 = 1 or S_146 = 1 or S_87 = 1; otherwise 0
   inputs: STAT5 (activates), STAT1 (activates), STAT4 (activates), STAT3 (activates)
   STAT1,3,4, and 5 activate IL22 [1-3]
- STAT5_HIGH: level 1 if S_157 = 1 or S_49 = 1; otherwise 0
   inputs: IL4R_HIGH (activates), IL2R_HIGH (activates)
   This node represents a higher activity level of STAT5 needed for proliferation. IL2R_HIGH and IL4R_HIGH activate STAT5_HIGH to promote proliferation. [1-3]
- FAK_576_577: level 1 if S_119 = 1 and S_173 = 1; otherwise 0
   inputs: FAK_Tyr397 (activates), Src (activates)
   After FAK autophosphorylation of Tyr 397, Src mediated phosphorylation of FAK occurs at Tyrosines 576 and 577 [1].
- AP1: level 1 if S_14 = 1 or S_87 = 1 or S_143 = 1; otherwise 0
   inputs: STAT4 (activates), ERK (activates), JNK (activates)
   Erk leads to AP-1 transcription. [2] JNK phosphorylates AP1. [1-3]
- Bcl10_Carma1_MALTI: level 1 if S_89 = 1 and S_141 = 1; otherwise 0
   inputs: BCL10_Malt1 (activates), CARMA1 (activates)
   Carma 1 and BCL10_Malt1 associate together to form lipid rafts and help link IKK to IKBa. [1-3]
- cAMP: level 1 if S_27 = 1; otherwise 0
   inputs: adenyl_cyclase (activates)
   Adenyl_cylcase creates cAMP from ATP. [1-3]
- STAT1: level 1 if S_110 = 1 and not (S_187 = 1) or S_101 = 1 and not (S_187 = 1) or S_9 = 1 and not (S_187 = 1); otherwise 0
   inputs: IFNGR (activates), IFNBR (activates), SOCS1 (inhibits), IL27R (activates)
   STAT1 is activated by IFNBR, IFNGR, and IL27R and suppressed by SOCS1 [1-8]
- IL27R: level 1 if S_80 = 1 and S_5 = 1 and S_188 = 1; otherwise 0
   inputs: IL27_e (activates), GP130 (activates), IL27RA (activates)
   IL27R requires the subchain of GP130 and IL27RA along with binding of interleukin 27. [1-3]
- IL17: level 1 if S_144 = 1 and S_164 = 1 and S_146 = 1 and S_42 = 1 and S_12 = 1 and not (S_100 = 1 and S_158 = 1 or S_114 = 1 and S_158 = 1 or S_44 = 1 and S_158 = 1); otherwise 0
   inputs: STAT5 (inhibits), STAT1 (inhibits), FOXP3 (inhibits), NFAT (activates), STAT6 (inhibits), NFKB (activates), STAT3 (activates), RORGT (activates), proliferation (activates)
   STAT3, RORGT, NFAT, NFKB and proliferation all cooperate to produce IL17. [1-5] STAT1, STAT5, STAT6, can bind its promoter and inhibit IL17. [1,2]
- Profilin: level 1 if S_65 = 1; otherwise 0
   inputs: RIAM (activates)
   RIAM activates profilin by binding.
- ROCK: level 1 if S_179 = 1; otherwise 0
   inputs: RhoA (activates)
   RhoA activated Rock via binding.
- FYN: level 1 if S_50 = 1 and S_138 = 1 or S_68 = 1; otherwise 0
   inputs: TCR (activates), CAV1_scaffold (activates), CD3 (activates)
   FYN can be independently activated by CAV1 via linkage, or independently activated by CD3 chains via phosphorylation, when TCR is stimulated.
- Nck: level 1 if S_28 = 1; otherwise 0
   inputs: SLP-76 (activates)
   TCR signaling through Lck and ZAP-70 leads to the phosphorylation of SLP-76 at tyrosines 112, 128, and 145, creating binding sites for Nck [1].
- GAB2: level 1 if S_71 = 1 and S_62 = 1; otherwise 0
   inputs: Grb2 (activates), Shc1 (activates)
   Grb2 activates GAB2 through binding and SHC1 activates through SHP2. [1-3]
- MKK7: level 1 if S_117 = 1; otherwise 0
   inputs: TAK1 (activates)
   MKK7 activates TAK1 via phosphorylation.
- IFNGR: level 1 if S_53 = 1 and S_70 = 1 and S_155 = 1 or S_56 = 1 and S_70 = 1 and S_155 = 1; otherwise 0
   inputs: IFNGR2 (activates), IFNGR1 (activates), IFNG (activates), IFNG_e (activates)
   IFNGR requires both sub units, IFNGR1 and IFNGR2 to be activated as well as receiving a response from IFNG or IFNG_e [1-3].
- HLX: level 1 if S_48 = 1; otherwise 0
   inputs: TBET (activates)
   TBET induces HLX expression. [1-3]
- PKC: level 1 if S_140 = 1; otherwise 0
   inputs: DAG (activates)
   DAG binds to PKC to activate it.
- PKA: level 1 if S_98 = 1; otherwise 0
   inputs: cAMP (activates)
   cAMP activates the phosphorylase activity of PKA
- STAT6: level 1 if S_159 = 1; otherwise 0
   inputs: IL4R (activates)
   IL4R phosphorylates STAT6 [1-3]
- IL15R: level 1 if S_4 = 1 and S_30 = 1 and S_29 = 1 and S_83 = 1; otherwise 0
   inputs: CGC (activates), IL2RB (activates), IL15RA (activates), IL15_e (activates)
   IL15R requires the subchains IL15RA, CGC and IL2RB to bind to interleukin 15. [1-3]
- IRF1: level 1 if S_100 = 1; otherwise 0
   inputs: STAT1 (activates)
   STAT1 activates IRF1. [1-3]
- TAK1: level 1 if S_39 = 1; otherwise 0
   inputs: TRAF6 (activates)
   TRAF6 activates TAK1 by ubiquination
- PLCg: level 1 if S_78 = 1 or S_149 = 1 or S_86 = 1; otherwise 0
   inputs: ZAP-70 (activates), LAT (activates), ITK (activates)
   ITK, LAT, and ZAP-70 independently activate PLCg.
- FAK_Tyr397: level 1 if S_7 = 1; otherwise 0
   inputs: Bintegrin (activates)
   Autophosphorylation of FAK occurs at Tyrosine residue 397 upon integrin stimulation
- Ca2+: level 1 if S_26 = 1; otherwise 0
   inputs: IP3 (activates)
   Upon IP3 receptor binding. Ca2+ stores in the Endoplasmic Reticulum are released into the cytoplasm. [1-3]
- IL18R1: level 1 if S_132 = 1; otherwise 0
   inputs: IL18_e (activates)
   Intleukin 18 binds to IL18R1 [1-3]
- Cas: level 1 if S_95 = 1 and S_7 = 1; otherwise 0
   inputs: Bintegrin (activates), FAK_576_577 (activates)
   Cas is (dependently) phosphorylated by FAK upon integrin clustering.
- Paxillin: level 1 if S_95 = 1; otherwise 0
   inputs: FAK_576_577 (activates)
   FAK activates paxillin via phosphorylation.
- PI3K: level 1 if S_69 = 1 or S_59 = 1 or S_133 = 1 or S_95 = 1 or S_108 = 1 or S_54 = 1 and S_163 = 1; otherwise 0
   inputs: SHP2 (activates), CD28 (activates), GAB2 (activates), ICOS (activates), IL2R (activates), Ras (activates), FAK_576_577 (activates)
   FAK, GAB2, IL2R, and SHP2 independently activate PI3K. CD28 and ICOS activates PI3K when both are active.
- CD26: level 1 if S_68 = 1; otherwise 0
   inputs: CAV1_scaffold (activates)
   CD26 binds CAV1 and phosphorylates it.
- GSK-3b: level 1 if not (S_170 = 1) or not (S_170 = 1); otherwise 0
   inputs: AKT (inhibits)
   AKT inhibits GSK3-B by phosphorylation. [1-5]
- ERM: level 1 if S_87 = 1; otherwise 0
   inputs: STAT4 (activates)
   STAT4 induces transcription of the ERM gene. [1,2]
- IKB: level 1 if not (S_21 = 1) or not (S_21 = 1); otherwise 0
   inputs: IKKcomplex (inhibits)
   IKK complex degrades IKB which allows NFKB to translocate to the nucleus. [1-3]
- GalphaS_R: level 1 if S_156 = 1; otherwise 0
   inputs: GalphaS_L (activates)
- SHP2: level 1 if S_30 = 1 or S_108 = 1; otherwise 0
   inputs: GAB2 (activates), IL2RB (activates)
   GAB2 and IL2RB independently activate SHP-2.
- RUNX3: level 1 if S_48 = 1 and not (S_10 = 1); otherwise 0
   inputs: TBET (activates), GATA3 (inhibits)
   GATA3 inhibits RUNX3, and TBET activates RUNX3 [1-5]
- IRSp53: level 1 if S_178 = 1; otherwise 0
   inputs: rac1 (activates)
   Rac1 binds to IRSp53, allowing effector function of the complex to be carried out.
- IL12RB2: level 1 if S_184 = 1; otherwise 0
   inputs: STAT6 (inhibits), IL12_e (activates)
   IL12RB2 is a subchain of the interleukin 12 receptor [1]. STAT6 is responsible for inhibiting the interleukin 12 pathway by inhibition of IL12RB2. [2]
- TCR: level 1 if S_13 = 1 and S_54 = 1; otherwise 0
   inputs: APC (activates), CD28 (activates)
   TCR is activated by APC if CD28 provides a costimulation signal.
- DAG: level 1 if S_118 = 1 or S_46 = 1; otherwise 0
   inputs: PLCg (activates), PLCb (activates)
   DAG is a product of PLCg via enzymatic conversion
- CARMA1: level 1 if S_112 = 1 or S_127 = 1; otherwise 0
   inputs: PKC (activates), CD26 (activates)
   Carma1 binds with the dimeric tale of CD26 in the cytosol and is activated by phosphorylation from PKC. [1-3]
- RAF1: level 1 if S_59 = 1; otherwise 0
   inputs: Ras (activates)
   RAF1 is is activated by binding of Ras.
- JNK: level 1 if S_109 = 1 or S_16 = 1 or S_178 = 1 and S_20 = 1; otherwise 0
   inputs: MKK7 (activates), rac1 (activates), MEK4 (activates), Crk (activates)
   Rac1 activates JNK dependent on Crk. MEK4 and MKK7 activate JNK independently.
- NFAT: level 1 if S_54 = 1 and S_138 = 1 or S_138 = 1 and S_54 = 1 or S_8 = 1 and S_55 = 1 and not (S_128 = 1); otherwise 0
   inputs: TCR (activates), CD28 (activates), Calcineurin (activates), P38 (activates), GSK-3b (inhibits)
   Calcineurin cooperates with P38 to activate NFAT. CD28 and TCR, once engaged, signal to activate NFAT. GSK3-b inhibits NFAT activity. [1-6]
- STAT3: level 1 if S_51 = 1 or S_101 = 1 or S_185 = 1 or S_162 = 1 or S_73 = 1; otherwise 0
   inputs: IL10R (activates), IL6R (activates), IL23R (activates), IL21R (activates), IL27R (activates)
   IL10R, IL21R, IL23R, IL27R, and IL6R induce activation of STAT3  [1-4]
- F_Actin: level 1 if S_91 = 1 and S_74 = 1; otherwise 0
   inputs: Arp2_3 (activates), Cofilin (inhibits), G_Actin (activates)
- ZAP-70: level 1 if S_182 = 1 and S_50 = 1; otherwise 0
   inputs: ITAMS (activates), CD3 (activates)
   ZAP-70 binds to the CD3 domain and is phosphorylated by ITAMS.
- GADD45G: level 1 if S_184 = 1 or S_50 = 1; otherwise 0
   inputs: CD3 (activates), IL12_e (activates)
   CD3 can activate GADD45G through an unclear mechanism. IL12 has an influence of expression on GADD45G. [1-4]
- Cdc42: level 1 if S_167 = 1 or S_60 = 1; otherwise 0
   inputs: RhoGEF (activates), C3G (activates)
   Galpha I receptor, GEFs, rac1, and RhoGEFs activate cdc42 independently.
- WAVE-2: level 1 if S_135 = 1 and S_178 = 1; otherwise 0
   inputs: rac1 (activates), IRSp53 (activates)
   IRSp53 transmits a signal from Rac1 to WAVE2 through the formation of a ternaryRac-IRSp53-WAVE2. Activation of WAVE-2 is dependent on both rac1 and IRSp53 being active.
- RASgrp: level 1 if S_140 = 1; otherwise 0
   inputs: DAG (activates)
   RASgrp is activated upon DAG binding.
- IL4R_HIGH: level 1 if S_79 = 1 and S_4 = 1 and S_40 = 1 or S_75 = 1 and S_4 = 1 and S_40 = 1; otherwise 0
   inputs: CGC (activates), IL4RA_HIGH (activates), IL4_e (activates), IL4 (activates)
   CGC an IL4RA are subunits of the IL4R and their activity is required for IL4R to function. [1-3] IL4, whether internal or external, binds to the receptor. [1-3]
- FOXP3: level 1 if S_144 = 1 and S_44 = 1 and S_158 = 1 or S_17 = 1 and S_44 = 1 and S_144 = 1 and not (S_146 = 1 and S_42 = 1 or S_100 = 1); otherwise 0
   inputs: STAT5 (activates), STAT1 (inhibits), FOXP3 (activates), NFAT (activates), STAT3 (inhibits), RORGT (inhibits), SMAD3 (activates)
   FOXP3 is activated by NFAT,STAT5,SMAD3,FOXP3 and inhibited by STAT1, STAT3, and RORGT. [1-9]
- IL4R: level 1 if S_75 = 1 and S_4 = 1 and S_67 = 1 or S_79 = 1 and S_4 = 1 and S_67 = 1; otherwise 0
   inputs: CGC (activates), IL4RA (activates), IL4 (activates), IL4_e (activates)
   IL4R requires the common gamma chain (CGC) and IL4 Alpha subchains to be active in order to bind Interleukin 4. [1] This activation is for the intermediate interleukin 4 response [1]
- IL21: level 1 if S_144 = 1 and S_146 = 1 and S_12 = 1; otherwise 0
   inputs: NFAT (activates), STAT3 (activates), proliferation (activates)
   STAT3 is the main activator of IL21 production but requires NFAT and proliferation. [1-4]
- Dec2: level 1 if S_10 = 1; otherwise 0
   inputs: GATA3 (activates)
   Gata3 induces the transcription factor Bhlhe41 that encodes for Dec2. [1-3]
- IL21R: level 1 if S_160 = 1 and S_4 = 1 and S_80 = 1 or S_24 = 1 and S_4 = 1 and S_80 = 1; otherwise 0
   inputs: CGC (activates), IL21 (activates), IL21_e (activates), GP130 (activates)
   IL21 binds to IL21R and requires CGC and GP130 for interleukin 21 signaling. [1-4]
- ICOS: level 1 if S_13 = 1; otherwise 0
   inputs: APC (activates)
   ICOS is a co-stimulator on T helper cells that interacts with Antigen presenting cells. [1-3]
- NFKB: level 1 if not (S_130 = 1 or S_158 = 1) or not (S_130 = 1 or S_158 = 1); otherwise 0
   inputs: IKB (inhibits), FOXP3 (inhibits)
   NFKB is active until inactivated in this model. FOXP3 and IKB can inactivate NFKB [1-4]
- TGFBR: level 1 if S_33 = 1 or S_120 = 1; otherwise 0
   inputs: TGFB (activates), TGFB_e (activates)
   Transforming growth factor beta binds with the receptor to activate the TGFB signal transduction pathway.
- Gads: level 1 if S_78 = 1; otherwise 0
   inputs: LAT (activates)
   Gads it activated upon association with LAT
- C3G: level 1 if S_20 = 1; otherwise 0
   inputs: Crk (activates)
   Crk binds to C3G and activates it.
- IL23: level 1 if S_144 = 1 and S_146 = 1 and S_12 = 1; otherwise 0
   inputs: NFAT (activates), STAT3 (activates), proliferation (activates)
   IL23 is activated by STAT3, but needs NFAT and proliferation. [1-3]
- MEK3: level 1 if S_37 = 1; otherwise 0
   inputs: MEKK4 (activates)
   MEK3 is activated by MEKK4 via phosphorylation.
- AKT: level 1 if S_11 = 1; otherwise 0
   inputs: PDK1 (activates)
   PDK1 phosphorylates AKT.[1-4]
- ATF2: level 1 if S_55 = 1; otherwise 0
   inputs: P38 (activates)
   ATF2 is phosphorylated and activated by P38 (Mapk14). [1-3]
- JAK2: level 1 if S_38 = 1 and S_137 = 1; otherwise 0
   inputs: IL12RB1 (activates), IL12RB2 (activates), SOCS3 (inhibits)
   IL12RB1 and IL12RB2 come together to bind JAK2. [1-3] SOCS3 inhibits JAK2 by binding the STAT4 docking site of JAK2[5-7]
- Src: level 1 if S_119 = 1 or S_7 = 1; otherwise 0
   inputs: Bintegrin (activates), FAK_Tyr397 (activates)
   Src is independently activated by Integrins and FAK Y397.
- N_WASP: level 1 if S_107 = 1 and S_183 = 1 or S_152 = 1; otherwise 0
   inputs: Nck (activates), Vav (activates), Cdc42 (activates)
   cdc42 activates WASP independently. Upon TCR-APC engagement, Nck activates WASP only when Vav1 is active (through phosphorylation of SLP-76).
- GADD45B: level 1 if S_184 = 1 and S_138 = 1; otherwise 0
   inputs: TCR (activates), IL12_e (activates)
   IL12_e has an influence on the expression of GADD45B and TCR can activate it through CD3. [1-4]
- IL2: level 1 if S_164 = 1 and not (S_44 = 1 and S_114 = 1 or S_48 = 1 and S_164 = 1) or S_144 = 1 and not (S_158 = 1) and not (S_44 = 1 and S_114 = 1 or S_48 = 1 and S_164 = 1); otherwise 0
   inputs: STAT5 (inhibits), FOXP3 (inhibits), STAT6 (inhibits), NFAT (activates), TBET (inhibits), NFKB (dual effect)
   IL2 requires STAT5 and STAT6 to be produced. It also requires that FOXP3 and TBET are in active. [1-6]
- rac1: level 1 if S_183 = 1 or S_35 = 1 or S_20 = 1 and S_125 = 1 or S_22 = 1; otherwise 0
   inputs: NOS2A (activates), Crk (activates), was (activates), Paxillin (activates), Vav (activates)
   Crk translocates rac1 by a paxillin-Crk complex. NOS2A, Vav, and was independently activate rac1.
- RhoA: level 1 if S_68 = 1 or S_60 = 1; otherwise 0
   inputs: RhoGEF (activates), CAV1_scaffold (activates)
   RhoGEF and CAV1 independently activated RhoA.
- IL22R: level 1 if S_106 = 1; otherwise 0
   inputs: IL22_e (activates)
   IL22_e binds to IL22R [1-3]
- CD4: level 1 if S_138 = 1 and S_50 = 1 and S_150 = 1; otherwise 0
   inputs: TCR (activates), CD3 (activates), MHC_II (activates)
- ITAMS: level 1 if S_36 = 1; otherwise 0
   inputs: Lck (activates)
   Lck phosphorylates ITAMS
- Vav: level 1 if S_28 = 1; otherwise 0
   inputs: SLP-76 (activates)
   SLP-76 activates Vav via Tyrosine phosphorylation.
- IL6R: level 1 if S_80 = 1 and S_136 = 1 and S_177 = 1; otherwise 0
   inputs: IL6RA (activates), IL6_e (activates), GP130 (activates)
   IL6R requires subchains IL6RA and GP130 to bind IL6 [1].
- JAK1: level 1 if S_180 = 1 and not (S_85 = 1) or S_69 = 1 and not (S_85 = 1) or S_23 = 1 and not (S_85 = 1) or S_32 = 1 and not (S_85 = 1); otherwise 0
   inputs: IL9R (activates), JAK3 (activates), IL22R (activates), IL2R (activates), SOCS3 (inhibits)
   IL22R,IL2R,IL9R, and JAK3 activate JAK1. [1,2,3,6,7]. SOCS3 inhibits JAK1.[3-5]
- SOCS1: level 1 if S_114 = 1 or S_146 = 1; otherwise 0
   inputs: STAT6 (activates), STAT3 (activates)
   STAT3 and STAT6 activate SOCS1 [1-5]